EC 6.3.2.14: enterobactin synthase

Reaction catalysed:
- 3 2,3-dihydroxybenzoate + 3 L-serine + 6 ATP = enterobactin + 6 AMP + 6 diphosphate + 4 H(+)
Other names: 2,3-dihydroxybenzoate--serine ligase; N-(2,3-dihydroxybenzoyl)-serine synthetase
Comments:
- This enzyme complex catalyzes the conversion of three molecules each of 2,3-dihydroxybenzoate and L-serine to form the siderophore enterobactin.
- In Escherichia coli the complex is formed by EntB (an aryl carrier protein that has to be activated by 4'-phosphopantetheine), EntD (a phosphopantetheinyl transferase that activates EntB), EntE (catalyzes the ATP-dependent condensation of 2,3-dihydroxybenzoate and holo-EntB to form the covalently arylated form of EntB), and EntF (a four domain protein that catalyzes the activation of L-serine by ATP, the condensation of the activated L-serine with the activated 2,3-dihydroxybenzoate, and the trimerization of three such moieties to a single enterobactin molecule).
Class: Ligases (EC 6.-.-.-) > Forming carbon-nitrogen bonds (EC 6.3.-.-) > Acid--amino-acid ligases (peptide synthases) (EC 6.3.2.-)
Rhea reactions: 3 2,3-dihydroxybenzoate + 3 L-serine + 6 ATP = enterobactin + 6 AMP + 6 diphosphate + 4 H(+) (RHEA:30571)
Cofactors recorded on its proteins: Mg(2+) (3), pantetheine 4'-phosphate (3)
Pathways recorded on its proteins:
- Siderophore biosynthesis; enterobactin biosynthesis (8)

Swiss-Prot proteins (8 in 3 organisms):
- Escherichia coli (strain K12): entB (P0ADI4), entE (P10378), entF (P11454)
- Escherichia coli O157:H7: entB (P0ADI5), entE (Q8XBV3), entF (Q8XBV9)
- Shigella flexneri: entB (P0ADI6), entF (P29698)
